EC 3.2.1.17: lysozyme (BRENDA) (part 3 of 14)

Reaction and mechanism:
- N,N',N'',N'''-tetraacetylchitotetraose + H2O = N,N',N''-triacetylchitotriose + N-acetyl-D-glucosamine (crystallization data and molecular dynamics simulations indicate that lysozyme is an inverting enzyme, and Asp97 acts as a second carboxylate and that the narrow space of the binding cleft at subsites EĀG in GEL may prohibit the sugar chain to bind alternative site that might be essential for transglycosylation); Anser anser [Hirakawa 2008]

Natural substrates and products:
- AcmB expression is modulated during cell growth, AcmB is not involved in cell separation but contributes to cellular autolysis; Lactococcus lactis [Huard 2003]
- LycGL may be involved in antibacterial immune response activated by bacterial vaccine as an accute-phase molecule; Larimichthys crocea [Zheng 2006]
- antimicrobial activities of lysozyme derivatives are tested against Staphylococcus aureus ATCC 121002 and Escherichia coli ATCC 29998, as gram-positive and gram-negative representatives, respectively. The enzyme is activa against Staphylococcus aureus, but only poorly against Escherichia coli, overview; Gallus gallus [Evran 2010]
- cleaves the glycosidic linkage between N-acetylmuramoyl and N-acetylglucosaminyl residues; product: formation of a 1,6-anhydromuramoyl product; Phikzvirus phiKZ [Fokine 2008]
- comparison of the lytic activities of three recombinant g-type lysozyme isozymes, OHLysG1, OHLysG2 and OHLysG3 against Aeromonas hydrophila, Aeromonas sobria, Vibrio fluvialis, Micrococcus lysodeikticus and Escherichia coli, overview; Oncomelania hupensis [Zhang 2012]
- dry-heated lysozyme has increased activity against Escherichia coli membranes compared to native lysozyme, overview. The latter only delays bacterial growth, while dry-heated lysozyme causes an early-stage population decrease. Escherichia coli K-12 strain MG1655 Ivy::Cm, which lacks the periplasmic lysozyme inhibitor Ivy, is utilized; Gallus gallus [Derde 2014]
- enzyme exhibits potent lytic activities against fish pathogens; Penaeus monodon [Xing 2008]
- enzyme lyses specifically Thermus aquaticus cells, with 79% activity on Thermus fhermophilus HB8 and 76% activity on Thermus filífformis; Thermus virus IN93, Thermus virus IN93 phiIN93 [Matsushita 2008]
- lysozyme and its derived peptides are able to bind biotin-labeled pUC19 plasmid DNA. The nonpeptide RAWVAWRNR, amino acids 107-115 of lysozyme, binds DNA with a KD value comparable to histones. Binding results in conformational changes. Lysozyme may represent part of the innate immune system with a very broad protective spectrum; Homo sapiens [Lin 2009]
- recombinant CC-Lys-g produced in Escherichia coli expression system exhibits significant lytic activity against Gram-positive Micrococcus lysodeikticus and Gram-negative Aeromonas hydrophila; Ictalurus punctatus [Pridgeon 2013]
- recombinant enzyme displays inhibitory activity against Gram-negative and Gram-positive bacteria; Musca domestica [Ren 2009]
- the destabilase-lysozyme is a bifunctional enzyme, which combines isopeptidase and lysozyme activities; Hirudo medicinalis, Hirudo verbana, Hirudo orientalis [Baskova 2012]
- the enzyme exhibits bacteriolytic activity against Escherichia coli, Aeromonas hydrophila, Staphyloccocus aureus, Bacillus subtilis, Streptococcus sp. and Staphylococcus epidermidis; Cristaria plicata [Dai 2015]
- the enzyme shows antibacterial activity by growth inhibition of a target organism Planococcus citreus; Ginglymostoma cirratum [Hinds Vaughan 2013]
- the recombinant enzyme displays the lytic activity of g-type lysozyme with other organisms against Micrococcus lysodikicus; Physella acuta [Guo 2014]
- cell wall of Micrococcus lysodeikticus + H2O -> ?; Gallus gallus [Yang 2019]
- peptidoglycan + H2O -> (not stated); Gallus gallus [Oliveira Silva 2015]
- peptidoglycan + H2O -> ?; Ovis aries, Cervidae, Anas platyrhynchos, Suncus murinus, Gallus gallus, Homo sapiens, Penaeus penicillatus, Harmonia axyridis, Schistocerca gregaria, Cristaria plicata [Dobson 1984, Langley 2018, Takemi 2019, Tihonov 2015, Matano 2015, Cai 2019, Beckert 2016, Sheng 2016, Elmogy 2015, Dai 2015, Wu 2015, Sharma 2016]
- peptidoglycan + H2O -> ? (anti-metastatic activity); Homo sapiens [Hayakawa 1987]
- peptidoglycan + H2O -> ? (anti-tumor activity); Homo sapiens [Hayakawa 1987]
- peptidoglycan + H2O -> ? (cell lysis from within, at the end of latent period, cell lysis from without, at the beginning of infection); Tequatrovirus T4 [Szewczyk 1981]
- peptidoglycan + H2O -> ? (digestive enzyme); Ruminantia [Dobson 1984]
- peptidoglycan + H2O -> ? (involvement in host defence); Homo sapiens [Hayakawa 1987]
- peptidoglycan + H2O -> ? (the enzyme cleaves the beta-(1,4)-glycosidic bond between N-acetylmuramic acid and N-acetylglucosamine of bacterial cell wall peptidoglycans); Gallus gallus [Wu 2019]

Substrates and products:
- Glu18 and Asp30 are the catalytic residues of TJL. The catalytic mechanism of TJL is a retaining mechanism that proceeds through a covalent sugar-enzyme intermediate; Ruditapes philippinarum [Goto 2007]
- Micrococcus luteus; Ornithodoros moubata, Gallus gallus, Homo sapiens, Equus caballus [Kopacek 1999, Spencer 1999]
- Micrococcus luteus cells in the exponential growth phase are used as substrate; Gallus gallus [Krupyanskii 2011]
- Micrococcus lysodeikticus cells; Gallus gallus, Meleagris gallopavo, Homo sapiens, Brassica sp., Streptomyces globisporus, Medicago sativa, Canis lupus familiaris, Oryctolagus cuniculus [Wang 1991, Minic 1998, Koshiba 1999, Kuroki 1998, Ueda 1991, Fischer 1992, Ito 1990, Kato 1992]
- a commercial cell suspension of Oenococcus oeni, an oenological strain involved in the winemaking process, is utilized as enzyme substrate; Gallus gallus [Liburdi 2012]
- a suspension of Micrococcus lysodeikticus is used as a substrate; Gallus gallus [Evran 2010]
- a suspension of Micrococcus lysodeikticus is used as a substrate for HLysG2; Homo sapiens [Huang 2011]
- cell walls of Clostridium acetobulyticum, not: Micrococcus cells, beta-N-acetyl chitotetraoside; Clostridium acetobutylicum [Croux 1992]
- cell walls of Micrococcus lysodeikticus, are a substrate, while those of Xanthomonas campestris pv. malvacearum and Xanthomonas oryzae pv. oryzae are no substrates; Tequatrovirus T4 [Wang 2011]
- comparison of activities on chitosan by cellobiohydrolases, chitosanases, and lysozyme, oligomer pattern, overview. The different enzymes produce chito-oligosaccharides (COSs) with varying acetylation, NMR spectrometric analysis; Gallus gallus [Tegl 2016]
- enzyme substrate is lyophilized Micrococcus lysodeikticus; Ictalurus punctatus [Pridgeon 2013]
- gram-negative bacteria better substrate than gram-positive bacteria; Lederbergvirus P22 [Koteswara Rao 1971]
- high chitinase activity; Carica papaya [Howard 1967]
- i-type lysozyme isoform iLys2 does not exhibit muramidase, isopeptidase or serine hydrolase activities; Harmonia axyridis [Beckert 2016]
- interaction between gold nanorods and lysozyme as moddel protein, the enzyme retains a high fraction of its native structure with a slight increase in the helical content at the expense of beta-turns. Comparison of the gold nanorod treated lysozyme with free enzyme reveals higher thermodynamic stability under denaturing condition. The enzyme's integrity gains more conformational stability in the vicinity of gold nanorods while its lytic activity does not show any undesirable change; Gallus gallus [Moghadam 2011]
- lysis of Micrococcus luteus bacteria, the double mutant lyses bacteria effectively at alginate, mucin and DNA concentrations that inactivate wild-type enzyme; Homo sapiens [Gill 2011]
- lysis of Micrococcus lysodeikticus; Gallus gallus [Dang 2013]
- lysozyme has inhibitory effects on the proliferation of vascular endothelial cell in vitro; Bacillus sp. (in: Bacteria) [Ye 2008]
- lysozyme inhibits Clostridium perfringens type A and its alpha-toxin production; Gallus gallus [Zhang 2006]
- lysozyme is able to kill Entamoeba histolytica trophozoites; Homo sapiens, Bos taurus [Leon-Sicairos 2006]
- measurement of activity by lytic activity against Micrococcus luteus; Gallus gallus [Goto 2008]
- not: Micrococcus luteus cells; Musca domestica [Ito 1995]
- not: p-nitrophenyl-N-acetylglucosaminide; Oncorhynchus mykiss [Grinde 1988]
- often acts as chitinase: EC 3.2.1.14; Triticum aestivum, Bos taurus [Audy 1988, Pahud 1982]
- phage T4: e lysozyme more specific than hen egg-white lysozyme, e lysozyme: hydrolysis of murein chains in which N-acetylmuraminic acid is substituted by peptide side chains L-Ala-D-Glu-meso-diaminopimelic acid-D-Ala; Tequatrovirus T4 [Szewczyk 1981]
- pyocinogenic: no activity towards intact cells of gram-negative and gram-positive bacteria, lysis of chloroform-killed gram-negative and gram-positive bacteria; Pseudomonas aeruginosa [Ochi 1978]
- recombinantly expressed enzyme shows strong lytic activity against Micrococcus lysodeikticus, isopeptidase activity, and antibacterial activity against several Gram-positive and Gram-negative bacteria; Haliotis discus discus [Bathige 2013]
- substrate are lyophilized Micrococcus lysodeikticus cell walls on lysoplates; Ginglymostoma cirratum [Hinds Vaughan 2013]
- the enzyme also has isopeptidase activity with 4-nitroanilide-L-gamma-glutamic acid; Apostichopus japonicus [Li 2018]
- the enzyme is lytically active on Micrococcus luteus suspension; Gallus gallus [Moghadam 2012]
- the enzyme shows also chitinase activity on glycol chitin as substrate, but no transglycosylation activity, and a higher number of subsites compared to hen egg-white enzyme; Meretrix lusoria [Kuwano 2013]
- the enzyme shows lytic activity against Micrococcus lysodeikticus, the recombinant enzyme shows antibacterial activity against both Gram-positive and Gram-negative bacteria, including Vibrio alginolyticus, Vibrio harveyi, Vibrio anguillarum, Escherichia coli, Bacillus subtilis, and Micrococcus lysodeikticus; Ruditapes philippinarum [Ding 2014]
- the enzyme shows lytic activity against freeze-dried Micrococcus luteus cells; Homo sapiens [Lamppa 2013]
- the enzyme shows lytic activity towards Micrococcus lysodeikticus; Musca domestica [Cancado 2007]
- the purified recombinant enzyme shows antibacterial activity against several different strains, e.g. Aspergillus oryzae, Bacillus subtilis 168, Bacillus cereus, Clostridium sporogenes, Micrococcus luteus, Micrococcus lysodeikticus, Pseudomonas aeruginosa, Salmonella typhimurium, Saccharomyces cerevisiae, Staphyloccocus aureus, and Streptococcus pneumoniae; Bacillus licheniformis, Bacillus licheniformis TIB320 [Zhang 2014]
- (GlcNAc)6 + H2O -> (GlcNAc)3 (product: and smaller amounts of (GlcNAc)2 and (GlcNAc)4 endo-splitting, hydrolyzes preferentially the third glycosidic linkage from the nonreducing end); Rhea americana [Pooart 2005]
- 4-methylumbelliferyl tetra N-acetyl-beta-chitotetraoside + H2O -> 4-methylumbelliferol + tetra N-acetyl-beta-chitotetraose (a synthetic fluorogenic substrate); Hirudo medicinalis, Hirudo verbana, Hirudo orientalis [Baskova 2012]
- 4-methylumbelliferyl-beta-D-N,N',N''-triacetylchitotrioside + H2O -> ?; Musca domestica, Gallus gallus [Cancado 2010, Calderon 2011]
- cell wall of Bacillus subtilis + H2O -> ?; Hirudo medicinalis [Kurdyumov 2015]
- cell wall of Escherichia coli + H2O -> ?; Hirudo medicinalis, Penaeus penicillatus [Kurdyumov 2015, Cai 2019]
- cell wall of Micrococcus luteus + H2O -> ?; Gallus gallus, Homo sapiens, Penaeus penicillatus, Cristaria plicata [Matano 2015, Cai 2019, Dai 2015]
- cell wall of Micrococcus luteus + H2O -> ? (substrate for muramidase activity of isoform cLys3); Harmonia axyridis [Beckert 2016]
- cell wall of Micrococcus lysodeikticus + H2O -> ?; Bemisia tabaci, Apostichopus japonicus, Gallus gallus, Schistocerca gregaria, Hippoglossus hippoglossus, Homo sapiens [Wang 2018, Li 2018, Guan 2019, Sheng 2016, Elmogy 2015, Bresolin de Souza 2016, Wu 2015]
- cell wall of Streptococcus agalactiae + H2O -> ?; Penaeus penicillatus [Cai 2019]
- cell wall of Vibrio alginolyticus + H2O -> ?; Penaeus penicillatus [Cai 2019]
- chitin + H2O -> sugars; Oncorhynchus mykiss [Grinde 1988]
- chitin + H2O -> sugars (product: reducing); Triticum aestivum [Audy 1988]
- chito-oligosaccharide + H2O -> ? (oligosaccharides with a degree of polymerization between three and six units, product analysis by mass and NMR spectrometry); Gallus gallus [Tegl 2016]
- chitohexaose + H2O -> ?; Meretrix lusoria [Kuwano 2013]
- chitohexaose + H2O -> chitobiose + chitotetraose (product: mass spectrometry analysis); Hirudo medicinalis, Hirudo verbana, Hirudo orientalis [Baskova 2012]
- chitopentaose + H2O -> ?; Nephtys hombergii, Meretrix lusoria [Perin 1973, Kuwano 2013]
- chitopentaose + H2O -> N-acetyl-D-glucosamine + chitobiose + chitotetraose + chitotriose (product: amount in descending order, binding kinetics with chitotriose, overview); Alopochen aegyptiaca [Kawamura 2012]
- chitopentaose + H2O -> N-acetyl-D-glucosamine + chitobiose + chitotriose + chitotetraose (product: amount in descending order, binding kinetics with chitotriose, overview); Aix sponsa [Kawamura 2012]
- chitosan + H2O -> N-acetyl-D-glucosamine + ? (DA48); Gallus gallus [Tegl 2016]
- chitotetraose + H2O -> chitotriose + N-acetylglucosamine; Ruminantia, Bos taurus, Ovis aries, Cervidae, Anas platyrhynchos [Dobson 1984, Kondo 1982]
- colloidal chitin + H2O -> ?; Schistocerca gregaria [Elmogy 2015]
- colloidal chitin -> sugars; Pseudomonas aeruginosa, Medicago sativa [Wang 1997, Minic 1998]
- ethylene glycol chitin + H2O -> ?; Gallus gallus, Homo sapiens [Matano 2015]
- ethylene glycol chitin + H2O -> sugars; Gallus gallus, Meleagris gallopavo, Homo sapiens, Brassica sp., Streptomyces globisporus, Pseudomonas aeruginosa [Wang 1991, Wang 1997]
- ethylene glycol chitin + H2O -> sugars (product: reducing); Triticum aestivum [Audy 1988]
- GlcNAcbeta(1-4)GlcNAcbeta(1-4)GlcNAcbeta(1-4)GlcNAcbeta(1-4)GlcNAcbeta + H2O -> GlcNAcbeta(1-4)GlcNAcbeta(1-4)GlcNAcbeta + (GlcNAc)2 main products; Struthio camelus [Kawamura 2008b]
- GlcNAcbeta(1-4)GlcNAcbeta(1-4)GlcNAcbeta(1-4)GlcNAcbeta(1-4)GlcNAcbeta + H2O -> GlcNAcbeta(1-4)GlcNAcbeta(1-4)GlcNAcbeta + ?; Gallus gallus [Kawamura 2008a]
- GlcNAcbeta(1-4)GlcNAcbeta(1-4)GlcNAcbeta(1-4)GlcNAcbeta(1-4)GlcNAcbeta(1-4)GlcNAcbeta + H2O -> GlcNAcbeta(1-4)GlcNAcbeta(1-4)GlcNAcbeta; Anser anser [Hirakawa 2008]
- glycol chitin + H2O -> ?; Gallus gallus [Manas 2006, Kawamura 2008a, Goto 2008]
- glycol chitin + H2O -> chitin oligosaccharides; Gallus gallus, Bos taurus, Ovis aries, Homo sapiens, Musca domestica [Tomizawa 1994, Ito 1993, Shu 1998, Kuroki 1998, Ito 1995, Ueda 1991]
- glycol chitin + H2O -> chitin oligosaccharides (product: reducing); Triticum aestivum [Audy 1988]
- L-gamma-glutamine-4-nitroanilide + H2O -> L-glutamate + 4-nitroaniline (substrate for isopeptidase activity of isoform cLys3); Harmonia axyridis [Beckert 2016]
- lyophilized cell wall of Micrococcus luteus + H2O -> ?; Alopochen aegyptiaca, Aix sponsa, Meretrix lusoria, Salmo salar [Kawamura 2012, Kuwano 2013, Myrnes 2013]
- lyophilized cell walls of Micrococcus lysodiekticus + H2O -> ?; Brassica oleracea [Manikandan 2015]
- Micrococcus lysodeikticus cell wall + H2O -> ?; Hirudo medicinalis, Hirudo verbana, Hirudo orientalis, Ruditapes philippinarum, Gallus gallus [Baskova 2012, Kim 2012, Lian 2012]
- Micrococcus lysodeikticus cells; products: (not stated); Bos taurus [Moss 1997]
- N,N',N'',N''',N'''',N'''''-hexaacetylchitohexaose + H2O eight amino acid residues interact with the N,N',N'',N''',N'''',N'''''-hexaacetylchitohexaose oligomer: Arg73, Gly102, Asn103, Leu56, Ala107, Val109, Ala110, and Lys33; products: (not stated); Gallus gallus [Hirakawa 2006]
- N,N',N'',N''',N''''-pentaacetylchitopentaose + H2O -> ?; Rhea americana, Chelonia mydas [Pooart 2005, Chijiiwa 2006]
- N,N',N'',N''',N''''-pentaacetylchitopentaose + H2O -> N,N'-diacetylchitobiose + p-nitrophenyl beta-D-N',N'',N'''-triacetylchitotriose (wild-type protein hydrolyzes N,N',N'',N''',N''''-pentaacetylchitopentaose almost completely on 140 min reaction. N,N',N'',N'''-tetraacetylchitotetraose is is hydrolyzed mainly to N,N'-diacetylchitobiose + p-nitrophenyl beta-D-N',N'',N'''-triacetylchitotriose with much less cleavage into GlcNAc + N,N',N'',N'''-tetraacetylchitotetraose); Struthio camelus [Kawamura 2006]
- NodRm-IV + H2O -> NodRm-II + NodRm-III; Medicago sativa [Minic 1998]
- NodRm-IV(Ac,S) + H2O -> NodRm-II + NodRm-III; Medicago sativa [Minic 1998]
- NodRm-IV(S) + H2O -> NodRm-II + NodRm-III; Medicago sativa [Minic 1998]

References:
[Tomizawa 1994] Tomizawa, H.; Yamada, H.; Ueda, T.; Imoto, T. Isolation and characterization of 101-succinimide lysozyme that possesses the cyclic imide at Asp101-Gly102 (1994), Biochemistry, 33, 8770-8774.
[Hayakawa 1987] Hayakawa, T.; Toibana, A.; Marumoto, R.; Nakahama, K.; Kikuchi, M.; Fujimoto, K.; Ikehara, M. Expression of human lysozyme in an insoluble form in yeast (1987), Gene, 56, 53-59.
[Audy 1988] Audy, P.; Trudel, J.; Asselin, A. Purification and characterization of a lysozyme from wheat germ (1988), Plant Sci., 58, 43-50.
[Grinde 1988] Grinde, B.; Jolles, J.; Jolles, P. Purification and characterization of two lysozymes from rainbow trout (Salmo gairdneri) (1988), Eur. J. Biochem., 173, 269-273.
[Dobson 1984] Dobson, D.E.; Prager, E.M.; Wilson, A.C. Stomach lysozymes of ruminants. I. Distribution and catalytic properties (1984), J. Biol. Chem., 259, 11607-11616.
[Pahud 1982] Pahud, J.J.; Widmer, F. Calf rennet lysozyme (1982), Biochem. J., 201, 661-664.
[Kondo 1982] Kondo, K.; Fujio, H.; Amano, T. Chemical and immunological properties and amino acid sequences of three lysozymes from Peking-duck egg white (1982), J. Biochem., 91, 571-587.
[Szewczyk 1981] Szewczyk, B.; Skorko, R. Lysozyme activity of bacteriophage T4 ghosts (1981), Biochim. Biophys. Acta, 662, 131-137.
[Ochi 1978] Ochi, N.; Azegami, M.; Ishi, S. Bacteriolytic enzyme induced from pyocinogenic Pseudomonas aeruginosa (1978), J. Biochem., 83, 727-736.
[Wang 1991] Wang, S.L.; Murao, S.; Arai, M. Inhibition of lysozyme activity by acidic polymers (1991), Agric. Biol. Chem., 55, 1401-1402.
[Perin 1973] Perin, J.P.; Jolles, P. The lysozyme of Nephthys hombergii (Annelid). II. Study of some enzymatic properties (1973), Mol. Cell. Biochem., 2, 189-195.
[Koteswara Rao 1971] Koteswara Rao, G.R.; Burma, D.P. Purification and properties of phage P22-induced lysozyme (1971), J. Biol. Chem., 246, 6474-6479.
[Howard 1967] Howard, J.B.; Glazer, A.N. Studies of the physicochemical and enzymatic properties of papaya lysozyme (1967), J. Biol. Chem., 242, 5715-5723.
[Ito 1993] Ito, Y.; Yamada, H.; Nakamura, M.; Yoshikawa, A.; Ueda, T.; Imoto, T. The primary structures and properties of non-stomach lysozymes of sheep and cow, and implication for functional divergence of lysozyme (1993), Eur. J. Biochem., 213, 649-658.
[Shu 1998] Shu, Y.; Maki, S.; Nakamura, S.; Kato, A. Double-glycosylated lysozyme at positions 19 and 49 constructed by genetic modification and its surface functional properties (1998), J. Agric. Food Chem., 46, 2433-2438.
[Wang 1997] Wang, S.L.; Chang, W.T. Purification and characterization of two bifunctional chitinases/lysozymes extracellulary produced by Pseudomonas aeruginosa K-187 in a shrimp and crab shell powder medium (1997), Appl. Environ. Microbiol., 63, 380-386.
[Minic 1998] Minic, Z.; Brown, S.; De Kouchkovsky, Y.; Schultze, M.; Staehelin, C. Purification and characterization of a novel chitinase-lysozyme, of another chitinase, both hydrolysing Rhizobium meliloti Nod factors, and of a pathogenesis-related protein from Medicago sativa roots (1998), Biochem. J., 332, 329-335.
[Kopacek 1999] Kopacek, P.; Vogt, R.; Jindrak, L.; Weise, C.; Safarik, I. Purification and characterization of the lysozyme from the gut of the soft tick Ornithodoros moubata (1999), Insect Biochem. Mol. Biol., 29, 989-997.
[Koshiba 1999] Koshiba, T.; Hayashi, T.; Miwako, I.; Kumagai, I.; Ikura, T.; Kawano, K.; Nitta, K.; Kuwajima, K. Expression of a synthetic gene encoding canine milk lysozyme in Escherichia coli and characterization of the expressed protein (1999), Protein Eng., 12, 429-435.
[Kuroki 1998] Kuroki, R.; Yutani, K. Structural and thermodynamic responses of mutations at a Ca2+ binding site engineered into human lysozyme (1998), J. Biol. Chem., 273, 34310-34315.
[Croux 1992] Croux, C.; Canard, B.; Goma, G.; Sucaille, P. Purification and characterization of an extracellular muramidase of Clostridium acetobutylicum ATCC 824 that acts on non-N-acetylated peptidoglycan (1992), Appl. Environ. Microbiol., 58, 1075-1081.
[Ito 1995] Ito, Y.; Nakamura, M.; Hotani, T.; Imoto, T. Insect lysozyme from house fly (Musca domestica) larvae: Possible digestive function based on sequence and enzymatic properties (1995), J. Biochem., 118, 546-551.
[Ueda 1991] Ueda, T.; Yamada, H.; Sakamoto, N.; Abe, Y.; Kawano, K.; Terada, Y.; Imoto, T. Preparations and properties of a lysozyme derivative in which two domains are cross-linked intramolecularly between Trp62 and Asp101 (1991), J. Biochem., 110, 719-725.
[Moss 1997] Moss, J.M.; Van Damme, M.P.I.; Murphy, W.H.; Stanton, P.G.; Thomas, P.; Preston, B.N. Purification, characterization, and biosynthesis of bovine cartilage lysozyme isoforms (1997), Arch. Biochem. Biophys., 339, 172-182.
[Fischer 1992] Fischer, B.; Summer, I.; Goodenough, P. Analysis of catalytic properties of hen egg white lysozyme during renaturation from denatured and reduced material (1992), Arch. Biochem. Biophys., 298, 361-364.
[Ito 1990] Ito, Y.; Yamada, H.; Nakamura, S.; Imoto, T. Purification, amino acid sequence, and some properties of rabbit kidney lysozyme (1990), J. Biochem., 107, 236-241.
[Spencer 1999] Spencer, A.; Morozow-Roche, L.; Noppe, W.; MacKenzie, D.A.; Jeenes, D.J.; Joniau, M.; Dobson, C.M.; Archer, D.B. Expression, purification, and characterization of the recombinant calcium-binding equine lysozyme secreted by the filamentous fungus Aspergillus niger: Comparisons with the production of hen and human lysozymes (1999), Protein Expr. Purif., 16, 171-180.
[Kato 1992] Kato, A.; Tanimoto, S.; Muraki, Y.; Kobayashi, K.; Kumagai, I. Structural and functional properties of hen egg-white lysozyme deamidated by protein engineering (1992), Biosci. Biotechnol. Biochem., 56, 1424-1428.
[Huard 2003] Huard, C.; Miranda, G.; Wessner, F.; Bolotin, A.; Hansen, J.; Foster, S.J.; Chapot-Chartier, M.P. Characterization of AcmB, an N-acetylglucosaminidase autolysin from Lactococcus lactis (2003), Microbiology, 149, 695-705.
[Pooart 2005] Pooart, J.; Torikata, T.; Araki, T. Enzymatic properties of rhea lysozyme (2005), Biosci. Biotechnol. Biochem., 69, 103-112.
[Ye 2008] Ye, J.; Wang, C.; Chen, X.; Guo, S.; Sun, M. Marine lysozyme from a marine bacterium that inhibits angiogenesis and tumor growth (2008), Appl. Microbiol. Biotechnol., 77, 1261-1267.
[Zheng 2006] Zheng, Q.; Gong, T.; Sun, X.; Zhang, Z.R. Synthesis, characterization and in vitro evaluation of triptolide-lysozyme conjugate for renal targeting delivery of triptolide (2006), Arch. Pharm. Res., 29, 1164-1170.
[Leon-Sicairos 2006] Leon-Sicairos, N.; Lopez-Soto, F.; Reyes-Lopez, M.; Godinez-Vargas, D.; Ordaz-Pichardo, C.; de la Garza, M. Amoebicidal activity of milk, apo-lactoferrin, sIgA and lysozyme (2006), Clin. Med. Res., 4, 106-113.
[Manas 2006] Manas, P.; Munoz, B.; Sanz, D.; Condon, S. Inactivation of lysozyme by ultrasonic waves under pressure at different temperatures (2006), Enzyme Microb. Technol., 39, 1177-1182.
[Hirakawa 2006] Hirakawa, H.; Kawahara, Y.; Ochi, A.; Muta, S.; Kawamura, S.; Torikata, T.; Kuhara, S. Construction of enzyme-substrate complexes between hen egg-white lysozyme and N-acetyl-D-glucosamine hexamer by systematic conformational search and molecular dynamics simulation (2006), J. Biochem., 140, 221-227.
[Kawamura 2006] Kawamura, S.; Ohno, K.; Ohkuma, M.; Chijiiwa, Y.; Torikata, T. Experimental verification of the crucial roles of Glu73 in the catalytic activity and structural stability of goose type lysozyme (2006), J. Biochem., 140, 75-85.
[Goto 2007] Goto, T.; Abe, Y.; Kakuta, Y.; Takeshita, K.; Imoto, T.; Ueda, T. Crystal structure of Tapes japonica lysozyme with substrate analogue: structural basis of the catalytic mechanism and manifestation of its chitinase activity accompanied by quaternary structural change (2007), J. Biol. Chem., 282, 27459-27467.
[Cancado 2007] Cancado, F.C.; Valerio, A.A.; Marana, S.R.; Barbosa, J.A. The crystal structure of a lysozyme c from housefly Musca domestica, the first structure of a digestive lysozyme (2007), J. Struct. Biol., 160, 83-92.
[Zhang 2006] Zhang, G.; Darius, S.; Smith, S.R.; Ritchie, S.J. In vitro inhibitory effect of hen egg white lysozyme on Clostridium perfringens type A associated with broiler necrotic enteritis and its alpha-toxin production (2006), Lett. Appl. Microbiol., 42, 138-143.
[Chijiiwa 2006] Chijiiwa, Y.; Kawamura, S.; Torikata, T.; Araki, T. Amino acid sequence and activity of green turtle (Chelonia mydas) lysozyme (2006), Protein J., 25, 336-344.
[Fokine 2008] Fokine, A.; Miroshnikov, K.A.; Shneider, M.M.; Mesyanzhinov, V.V.; Rossmann, M.G. Structure of the bacteriophage phi KZ lytic transglycosylase gp144 (2008), J. Biol. Chem., 283, 7242-7250.
[Lin 2009] Lin, K.C.; Wey, M.T.; Kan, L.S.; Shiuan, D. Characterization of the interactions of lysozyme with DNA by surface plasmon resonance and circular dichroism spectroscopy (2009), Appl. Biochem. Biotechnol., 158, 631-641.
[Matsushita 2008] Matsushita, I.; Yanase, H. A novel thermophilic lysozyme from bacteriophage phiIN93 (2008), Biochem. Biophys. Res. Commun., 377, 89-92.
[Kawamura 2008a] Kawamura, S.; Chijiiwa, Y.; Minematsu, T.; Fukamizo, T.; Varum, K.M.; Torikata, T. The role of Arg114 at subsites E and F in reactions catalyzed by hen egg-white lysozyme (2008), Biosci. Biotechnol. Biochem., 72, 823-832.
[Kawamura 2008b] Kawamura, S.; Ohkuma, M.; Chijiiwa, Y.; Kohno, D.; Nakagawa, H.; Hirakawa, H.; Kuhara, S.; Torikata, T. Role of disulfide bonds in goose-type lysozyme (2008), FEBS J., 275, 2818-2830.
[Goto 2008] Goto, T.; Ohkuri, T.; Shioi, S.; Abe, Y.; Imoto, T.; Ueda, T. Crystal structures of K33 mutant hen lysozymes with enhanced activities (2008), J. Biochem., 144, 619-623.
[Hirakawa 2008] Hirakawa, H.; Ochi, A.; Kawahara, Y.; Kawamura, S.; Torikata, T.; Kuhara, S. Catalytic reaction mechanism of goose egg-white lysozyme by molecular modelling of enzyme-substrate complex (2008), J. Biochem., 144, 753-761.
[Ren 2009] Ren, Q.; Zhao, X.; Wang, J. Molecular characterization and expression analysis of a chicken-type lysozyme gene from housefly (Musca domestica) (2009), J. Genet. Genomics, 36, 7-16.
[Xing 2008] Xing, Y.; Feng-Ying, G.; Qing-Mei, Z.; Jun-Jie, B.; Huan, W.; Hai-Hua, L.; Qing, J. Cloning and characterization of the tiger shrimp lysozyme (2008), Mol. Biol. Rep., 36, 1239-1246.
[Krupyanskii 2011] Krupyanskii, Y.; Knox, P.; Loiko, N.; Abdulnasirov, E.; Korotina, O.; Stepanov, S.; Zakharova, N.; Nikolaev, Y.; El-Registan, G.; Rubin, A. Influence of chemical chaperones on the properties of lysozyme and the reaction center protein from Rhodobacter sphaeroides (2011), Biofizika, 56, 8-23.
[Cancado 2010] Cancado, F.C.; Barbosa, J.A.; Marana, S.R. Role of the triad N46, S106 and T107 and the surface charges in the determination of the acidic pH optimum of digestive lysozymes from Musca domestica (2010), Comp. Biochem. Physiol. B, 155, 387-395.
[Moghadam 2011] Moghadam, T.T.; Ranjbar, B.; Khajeh, K.; Etezad, S.M.; Khalifeh, K.; Ganjalikhany, M.R. Interaction of lysozyme with gold nanorods: conformation and activity investigations (2011), Int. J. Biol. Macromol., 49, 629-636.
[Huang 2011] Huang, P.; Li, W.S.; Xie, J.; Yang, X.M.; Jiang, D.K.; Jiang, S.; Yu, L. Characterization and expression of HLysG2, a basic goose-type lysozyme from the human eye and testis (2011), Mol. Immunol., 48, 524-531.
[Gill 2011] Gill, A.; Scanlon, T.C.; Osipovitch, D.C.; Madden, D.R.; Griswold, K.E. Crystal structure of a charge engineered human lysozyme having enhanced bactericidal activity (2011), PLoS ONE, 6, e16788.
[Evran 2010] Evran, S.; Yasa, I.; Telefoncu, A. Modification of lysozyme with oleoyl chloride for broadening the antimicrobial specificity (2010), Prep. Biochem. Biotechnol., 40, 316-325.
[Calderon 2011] Calderon, C.; Abuin, E.; Lissi, E.; Montecinos, R. Effect of human serum albumin on the kinetics of 4-methylumbelliferyl-beta-D-N-N'-N'' triacetylchitotrioside hydrolysis catalyzed by hen egg white lysozyme (2011), Protein J., 30, 367-373.
[Wang 2011] Wang, N.; Wang, Y.; Li, G.; Sun, N.; Liu, D. Expression, characterization, and antimicrobial ability of T4 lysozyme from methylotrophic yeast Hansenula polymorpha A16 (2011), Sci. China Life Sci., 54, 520-526.
[Liburdi 2012] Liburdi, K.; Straniero, R.; Benucci, I.; Vittoria Garzillo, A.M.; Esti, M. Lysozyme immobilized on micro-sized magnetic particles: kinetic parameters at wine pH (2012), Appl. Biochem. Biotechnol., 166, 1736-1746.
[Dang 2013] Dang, L.P.; Fang, W.Z.; Li, Y.; Wang, Q.; Xiao, H.Z.; Wang, Z.Z. Ionic liquid-induced structural and activity changes in hen egg white lysozyme (2013), Appl. Biochem. Biotechnol., 169, 290-300.
[Baskova 2012] Baskova, I.; Kharitonova, O.; Zavalova, L. Lysozyme activity of the salivary gland secretion of the medicinal leeches H. verbana, H. medicinalis, and H. orientalis (2012), Biochemistry (Moscow), 6, 138-143.
[Kawamura 2012] Kawamura, S.; Toshima, G.; Chijiiwa, Y.; Torikata, T.; Araki, T. Amino acid sequence of Egyptian goose egg-white lysozyme and effects of amino acid substitution on the enzymatic activity (2012), Biosci. Biotechnol. Biochem., 76, 691-698.
[Kuwano 2013] Kuwano, Y.; Yoneda, K.; Kawaguchi, Y.; Araki, N.; Araki, T. The complete amino acid sequence and enzymatic properties of an i-type lysozyme isolated from the common orient clam (Meretrix lusoria) (2013), Biosci. Biotechnol. Biochem., 77, 2269-2277.
[Zhang 2012] Zhang, S.; Zhu, D.; Chang, M.; Zhao, Q.; Jiao, R.; Huang, B.; Fu, J.; Liu, Z.; Nie, P. Three goose-type lysozymes in the gastropod Oncomelania hupensis: cDNA sequences and lytic activity of recombinant proteins (2012), Dev. Comp. Immunol., 36, 241-246.
[Myrnes 2013] Myrnes, B.; Seppola, M.; Johansen, A.; Overb?, K.; Callewaert, L.; Vanderkelen, L.; Michiels, C.W.; Nilsen, I.W. Enzyme characterisation and gene expression profiling of Atlantic salmon chicken- and goose-type lysozymes (2013), Dev. Comp. Immunol., 40, 11-19.
[Bathige 2013] Bathige, S.D.; Umasuthan, N.; Kasthuri, S.R.; Whang, I.; Lim, B.S.; Nam, B.H.; Lee, J. A bifunctional invertebrate-type lysozyme from the disk abalone, Haliotis discus discus: genome organization, transcriptional profiling and biological activities of recombinant protein (2013), Dev. Comp. Immunol., 41, 282-294.
[Ding 2014] Ding, J.; Wang, R.; Yang, F.; Zhao, L.; Qin, Y.; Zhang, G.; Yan, X. Identification and characterization of a novel phage-type like lysozyme from Manila clam, Ruditapes philippinarum (2014), Dev. Comp. Immunol., 47, 81-89.
[Pridgeon 2013] Pridgeon, J.W.; Klesius, P.H.; Dominowski, P.J.; Yancey, R.J.; Kievit, M.S. Recombinant goose-type lysozyme in channel catfish: lysozyme activity and efficacy as plasmid DNA immunostimulant against Aeromonas hydrophila infection (2013), Fish Shellfish Immunol., 35, 1309-1319.
[Hinds Vaughan 2013] Hinds Vaughan, N.; Smith, S.L. Isolation and characterization of a c-type lysozyme from the nurse shark (2013), Fish Shellfish Immunol., 35, 1824-1828.
[Guo 2014] Guo, Y.; He, H. Identification and characterization of a goose-type lysozyme from sewage snail Physa acuta (2014), Fish Shellfish Immunol., 39, 321-325.
[Kim 2012] Kim, M.; Park, M.; Jeong, Y. Purification and characterization of lysozyme from filipino venus, Ruditapes philippinarum (2012), Food Sci. Biotechnol., 21, 1463-1468.
[Moghadam 2012] Moghadam, T.T.; Ranjbar, B.; Khajeh, K. Conformation and activity of lysozyme on binding to two types of gold nanorods: a comparative study (2012), Int. J. Biol. Macromol., 51, 91-96.
[Derde 2014] Derde, M.; Guerin-Dubiard, C.; Lechevalier, V.; Cochet, M.F.; Jan, S.; Baron, F.; Gautier, M.; Vie, V.; Nau, F. Dry-heating of lysozyme increases its activity against Escherichia coli membranes (2014), J. Agric. Food Chem., 62, 1692-1700.
[Lamppa 2013] Lamppa, J.W.; Tanyos, S.A.; Griswold, K.E. Engineering Escherichia coli for soluble expression and single step purification of active human lysozyme (2013), J. Biotechnol., 164, 1-8.
[Zhang 2014] Zhang, H.; Fu, G.; Zhang, D. Cloning, characterization, and production of a novel lysozyme by different expression hosts (2014), J. Microbiol. Biotechnol., 24, 1405-1412.
[Lian 2012] Lian, Z.; Ma, Z.; Wei, J.; Liu, H. Preparation and characterization of immobilized lysozyme and evaluation of its application in edible coatings (2012), Process Biochem., 47, 201-208.
[Manikandan 2015] Manikandan, M.; Balasubramaniam, R.; Chun, S.C. A single-step purification of cauliflower lysozyme and its dual role against bacterial and fungal plant pathogens (2015), Appl. Biochem. Biotechnol., 177, 556-566 .
[Kurdyumov 2015] Kurdyumov, A.S.; Manuvera, V.A.; Baskova, I.P.; Lazarev, V.N. A comparison of the enzymatic properties of three recombinant isoforms of thrombolytic and antibacterial protein - Destabilase-Lysozyme from medicinal leech (2015), BMC Biochem., 16, 27 .
[Langley 2018] Langley, D.B.; Christ, D. Crystal structure of duck egg lysozyme isoform II (DEL-II) (2018), BMC Struct. Biol., 18, 10 .
[Takemi 2019] Takemi, S.; Ojima, S.; Tanaka, T.; Sakai, T.; Sakata, I. Identification and characterization of an antimicrobial peptide, lysozyme, from Suncus murinus (2019), Cell Tissue Res., 376, 401-412 .
[Tihonov 2015] Tihonov, M.M.; Milyaeva, O.Y.; Noskov, B.A. Dynamic surface properties of lysozyme solutions. Impact of urea and guanidine hydrochloride (2015), Colloids Surf. B Biointerfaces, 129, 114-120 .
[Matano 2015] Matano, M.; Nakajima, K.; Kashiwagi, Y.; Udaka, S.; Maehashi, K. Sweetness characterization of recombinant human lysozyme (2015), Comp. Biochem. Physiol. B, 188, 8-14 .
[Wang 2018] Wang, Z.Z.; Zhan, L.Q.; Chen, X.X. Two types of lysozymes from the whitefly Bemisia tabaci Molecular characterization and functional diversification (2018), Dev. Comp. Immunol., 81, 252-261 .
[Li 2018] Li, C.; Zhao, Y.; Liu, T.; Huang, J.; Zhang, Q.; Liu, B.; Xiao, S.; Wang, H.; Liu, B.; Wang, J.; Cong, L. The distribution and function characterization of the i type lysozyme from Apostichopus japonicus (2018), Fish Shellfish Immunol., 74, 419-425 .
[Cai 2019] Cai, S.; Zhang, Y.; Wu, F.; Wu, R.; Yang, S.; Li, Y.; Xu, Y. Identification and functional characterization of a c-type lysozyme from Fenneropenaeus penicillatus (2019), Fish Shellfish Immunol., 88, 161-169 .
[Wu 2019] Wu, T.; Jiang, Q.; Wu, D.; Hu, Y.; Chen, S.; Ding, T.; Ye, X.; Liu, D.; Chen, J. What is new in lysozyme research and its application in food industry? A review (2019), Food Chem., 274, 698-709 .
[Guan 2019] Guan, Y.F.; Lai, S.Y.; Lin, C.S.; Suen, S.Y.; Wang, M.Y. Purification of lysozyme from chicken egg white using diatom frustules (2019), Food Chem., 286, 483-490 .
[Beckert 2016] Beckert, A.; Wiesner, J.; Schmidtberg, H.; Lehmann, R.; Baumann, A.; Vogel, H.; Vilcinskas, A. Expression and characterization of a recombinant i-type lysozyme from the harlequin ladybird beetle Harmonia axyridis (2016), Insect Mol. Biol., 25, 202-215 .
[Sheng 2016] Sheng, L.; Wang, J.; Huang, M.; Xu, Q.; Ma, M. The changes of secondary structures and properties of lysozyme along with the egg storage (2016), Int. J. Biol. Macromol., 92, 600-606 .
[Elmogy 2015] Elmogy, M.; Bassal, T.T.; Yousef, H.A.; Dorrah, M.A.; Mohamed, A.A.; Duvic, B. Isolation, characterization, kinetics, and enzymatic and nonenzymatic microbicidal activities of a novel c-type lysozyme from plasma of Schistocerca gregaria (Orthoptera Acrididae) (2015), J. Insect Sci., 15, 57 .
[Bresolin de Souza 2016] Bresolin de Souza, K.; Asker, N.; Joensson, E.; Foerlin, L.; Sturve, J. Increased activity of lysozyme and complement system in Atlantic halibut exposed to elevated CO2 at six different temperatures (2016), Mar. Environ. Res., 122, 143-147 .
[Dai 2015] Dai, W.; Wu, D.; Zhang, M.; Wen, C.; Xie, Y.; Hu, B.; Jian, S.; Zeng, M.; Tao, Z. Molecular cloning and functional characterization of a novel i-type lysozyme in the freshwater mussel Cristaria plicata (2015), Microbiol. Immunol., 59, 744-755 .
[Oliveira Silva 2015] Oliveira Silva, C.; Petersen, S.B.; Pinto Reis, C.; Rijo, P.; Molpeceres, J.; Vorum, H.; Neves-Petersen, M.T. Lysozyme photochemistry as a function of temperature. The protective effect of nanoparticles on lysozyme photostability (2015), PLoS ONE, 10, e0144454 .
[Wu 2015] Wu, H.; Cao, D.; Liu, T.; Zhao, J.; Hu, X.; Li, N. Purification and characterization of recombinant human lysozyme from eggs of transgenic chickens (2015), PLoS ONE, 10, e0146032 .
[Yang 2019] Yang, T.; Lesnierowski, G. Changes in selected physicochemical properties of lysozyme modified with a new method using microwave field and oxidation (2019), PLoS ONE, 14, e0213021 .
[Sharma 2016] Sharma, P.; Verma, N.; Singh, P.K.; Korpole, S.; Ashish, S. Characterization of heat induced spherulites of lysozyme reveals new insight on amyloid initiation (2016), Sci. Rep., 6, 22475 .
[Tegl 2016] Tegl, G.; Oehlknecht, C.; Vielnascher, R.; Rollett, A.; Hofinger-Horvath, A.; Kosma, P.; Guebitz, G. Cellobiohydrolases produce different oligosaccharides from chitosan (2016), Biomacromolecules, 17, 2284-2292 .